O-(S-(2R)-2-(4-aminophenyl)-L-serylpantetheine-4'-phosphoryl)serine residue (cpd38310) in ModelSEED biochemistry

formula C23H37N5O10PR2S, charge 1; SMILES *[NH2+][C@@H](COP(=O)([O-])OCC(C)(C)[C@@H](O)C(=O)NCCC(=O)NCCSC(=O)[C@@H]([NH3+])[C@H](O)c1ccc(N)cc1)C(*)=O

Synonyms: 2-(4-aminophenyl)-L-seryl-[CmlP-peptidyl-carrier-protein]; 2-amino-3-(4-aminophenyl)-3-hydroxypropanoyl-[CmlP-peptidyl-carrier-protein]

MetaCyc CPD-21786; ChEBI 142857

Formed in:
- O2 + Donor-H2 + O-(S-4-amino-L-phenylalanylpantetheine-4'-phosphoryl)serine residue <=> H2O + Acceptor + O-(S-(2R)-2-(4-aminophenyl)-L-serylpantetheine-4'-phosphoryl)serine residue (rxn58658)
Consumed in:
- 2 H+ + 2 NADH-P-OR-NOP + O-(S-(2R)-2-(4-aminophenyl)-L-serylpantetheine-4'-phosphoryl)serine residue <=> 2 NAD-P-OR-NOP + (1R,2R)-2-amino-1-(4-aminophenyl)propane-1,3-diol + a holo-[CmlP-peptidyl-carrier protein] (rxn57437)